N6-(1,2-Dicarboxyethyl)-7-cyano-7-deazaadenosine-5'-monophosphate <=> 7-Cyano-7-deazaadenosine-5'-monophosphate + Fumarate
KEGG reaction R13812

## Equation
N6-(1,2-Dicarboxyethyl)-7-cyano-7-deazaadenosine-5'-monophosphate <=> 7-Cyano-7-deazaadenosine-5'-monophosphate + Fumarate

## Substrate-product pairs
- N6-(1,2-Dicarboxyethyl)-7-cyano-7-deazaadenosine-5'-monophosphate / 7-Cyano-7-deazaadenosine-5'-monophosphate (RC00444)

## Pathways
- Biosynthesis of various antibiotics (map00998)

## Enzymes
- (EC 4.3.2.-)

## Orthologs
- K29337 (K29337)

## Comment
- adenylosuccinate lyase

## References
- McCarty RM and Bandarian V. Deciphering deazapurine biosynthesis: pathway for pyrrolopyrimidine nucleosides toyocamycin and sangivamycin. Chem Biol 15:790-8 (2008) PMID:18721750
